Organism: Methanoregula boonei (strain DSM 21154 / JCM 14090 / 6A8)

Sub-pathway: FAD from FMN
Step 1 of 1: FAD synthase, gene ribL (Mboo_0209), UniProt A7I4S0, EC 2.7.7.2
  FMN + ATP + H(+) = FAD + diphosphate [RHEA:17237]
  Cofactors: a divalent metal cation
  Evidence for the pathway: by sequence model

Pathway: FAD biosynthesis (cofactor biosynthesis) in Methanoregula boonei (strain DSM 21154 / JCM 14090 / 6A8).
